Col27a1 (MGI:MGI:2672118)
GO-CAM causal activity model. Organism: Mus musculus.

Annotated activities:
- Col27a1 has extracellular matrix structural constituent; occurs in epiphyseal plate [PMID 22206015]
- Col27a1 acts causally upstream of or within growth plate cartilage chondrocyte development [PMID 22206015]
- Col27a1 acts causally upstream of or within extracellular matrix organization (occurs in epiphyseal plate) [PMID 22206015]
Other statements:
- Col27a1 (part of fibrillar collagen trimer (part of cartilage)) [PMID 17331945]
- Col27a1 (part of fibrillar collagen trimer (part of rib)) [PMID 17331945]